Acat3 (MGI:MGI:109182)
GO-CAM causal activity model. Organism: Mus musculus.

Other statements:
- Acat3 (located in mitochondrion) [high throughput direct assay: PMID 18614015]